Furosemide
Bos taurus, Comparative Toxicogenomics Database, MeSH D005665

Furosemide binds to protein:
- ALB (PMID 18059056)
